Glycolysis in Gillisella ampelina (strain ATCC BAA-846 / DSM 112012 / S4) (Agrobacterium vitis)

Class: Carbohydrate degradation

Sub-pathway: D-glyceraldehyde 3-phosphate and glycerone phosphate from D-glucose
Step 2 of 4: Glucose-6-phosphate isomerase, gene pgi (Avi_0534), UniProt B9JQW4, EC 5.3.1.9
  alpha-D-glucose 6-phosphate = beta-D-fructose 6-phosphate [RHEA:11816]
  Location: Cytoplasm
  Evidence for the pathway: by sequence model

Sub-pathway: pyruvate from D-glyceraldehyde 3-phosphate
Step 2 of 5: Phosphoglycerate kinase, gene pgk (Avi_3651), UniProt B9JS00, EC 2.7.2.3
  (2R)-3-phosphoglycerate + ATP = (2R)-3-phospho-glyceroyl phosphate + ADP [RHEA:14801]
  Location: Cytoplasm
  Evidence for the pathway: by sequence model
Step 3 of 5: 2,3-bisphosphoglycerate-dependent phosphoglycerate mutase, gene gpmA (Avi_0235), UniProt B9JYQ2, EC 5.4.2.11
  (2R)-2-phosphoglycerate = (2R)-3-phosphoglycerate [RHEA:15901]
  Function: Catalyzes the interconversion of 2-phosphoglycerate and 3-phosphoglycerate.
  Evidence for the pathway: by sequence model
Step 4 of 5: Enolase, gene eno (Avi_2109), UniProt B9JW75, EC 4.2.1.11
  (2R)-2-phosphoglycerate = phosphoenolpyruvate + H2O [RHEA:10164]
  Cofactors: Mg(2+)
  Location: Cytoplasm. Secreted. Cell surface
  Evidence for the pathway: by sequence model
